Malate dehydrogenase, cytoplasmic (mdh1, UniProt Q6PAB3)

Organism: Xenopus laevis
EC: 1.1.1.37

Reactions catalysed
L-Malic acid + NAD <=> Oxalacetic acid + NADH + Hydrogen Ion